Type: synthetic organic

Targets:
D1 receptor [DRD1] (agonist, full agonist; pKi 6.2; human; PMID 1826762)
D5 receptor [DRD5] (agonist, full agonist; pKi 6.3; human; PMID 1826762)

Ligand: SKF-76783